Organism: Shewanella sp MR-4
Source: RegPrecise 3
Regulator type: Transcription factor
Regulation mode: activator (repressor)
Size: 3 genes in 1 operons
Method: comparative genomics reconstruction; positions are relative to the first gene's start codon

Regulated operons:
- lldE-lldF-lldG. Site: TAAATTAGCGCTACTTATTTA at -123 (score 6.3). Genes: lldE (Shewmr4_2736): Predicted L-lactate dehydrogenase, Fe-S oxidoreductase subunit YkgE; lldF (Shewmr4_2737): Predicted L-lactate dehydrogenase, Iron-sulfur cluster-binding subunit YkgF; lldG (Shewmr4_2738): Predicted L-lactate dehydrogenase, hypothetical protein subunit SO1518.

Regulon: LldR regulon
Biological process: Lactate utilization
Effector: L-lactate
Regulator family: LysR
Regulator locus tag: Shewmr4_1106
Regulog: LldR - Shewanellaceae
